Insulin signaling pathway

Organism: Drosophila melanogaster
Source: Reactome R-DME-110478

In Drosophila there is a single insulin/IGF receptor homologue (DInr), seven insulin-like peptides (DILPs), and a single IRS homologue (Chico), in contrast to the insulin receptor, insulin and IRS entities, respectively, in mammals. DInr and the DILPs interact to regulate growth, haemolymph carbohydrate levels, reproduction and ageing.

Part of: Insulin receptor mediated signaling

Steps in order:

(1) DILP binds to Drosophila insulin receptor (DINR)
Equation: insulin receptor (DINR) [plasma membrane] + DILP [extracellular region] → DILP:DINR [plasma membrane]
Drosophila contains seven insulin-like genes which encode for DILP (Drosophila Insulin-like peptide)1-7. These DILPs can bind to the Drosophila Insulin receptor (DINR) to initiate intracellular signaling.
Where:
  insulin receptor (DINR) = complex of 2 INR beta subunit, 2 INR alpha subunit
  DILP = complex of DILP B chain, DILP A chain
  DILP B chain = any of ILP1 beta chain, ILP2 beta chain, ILP3 beta chain, ILP4 beta chain, ILP5 beta chain, ILP6 beta chain, ILP7 beta chain
  DILP A chain = any of ILP1 alpha chain, ILP2 alpha chain, ILP3 alpha chain, ILP4 alpha chain, ILP5 alpha chain, ILP6 alpha chain, ILP7 alpha chain
  DILP:DINR = complex of insulin receptor (DINR), DILP
PMID: 11250149
Followed by: step 2

(2) Autophosphorylation of DINR
Equation: ATP [cytosol] + DILP:DINR [plasma membrane] → ADP [cytosol] + Activated DINR:DILP complex [plasma membrane]
Catalyst: DILP:DINR [plasma membrane], transmembrane receptor protein tyrosine kinase activity (EC 2.7.10.1)
Binding of a DILP to DINR induces a conformational change leading to autophosphorylation.
Where:
  Activated DINR:DILP complex = complex of Phospho-DINR, DILP
  Phospho-DINR = complex of 2 phospho-insulin receptor beta subunit (InR), 2 INR alpha subunit
  phospho-insulin receptor beta subunit (InR): with O4'-phospho-L-tyrosine
PMID: 7628438
Followed by: step 3

(3) Activated DINR binds Chico
Equation: CHICO [cytosol] + Activated DINR:DILP complex [plasma membrane] → Chico:Activated DINR:DILP complex [plasma membrane]
The Drosophila homologue to mammalian IRS1-4 (Insulin Receptor Substrate), Chico, binds to the beta subunit of DINR. Chico is an adaptor protein that interacts with the activated drosophila insulin-like receptor (DINR), allowing signaling molecules to attach and signal to downstream effectors.
Where:
  Chico:Activated DINR:DILP complex = complex of CHICO, Activated DINR:DILP complex
PMID: 10801879, 10399915, 10455177
Followed by: step 4

(4) Chico is phosphorylated
Equation: ATP [cytosol] + Chico:Activated DINR:DILP complex [plasma membrane] → Phospho-Chico:Activated DINR complex [plasma membrane] + ADP [cytosol]
Catalyst: Chico:Activated DINR:DILP complex [plasma membrane], protein tyrosine kinase activity (EC 2.7.10.2)
The beta subunit of the DINR complex binds and phosphorylates Chico. Chico has 3 phosphotyrosine binding domains on residues 411, 911 and 948 where it can be phosphorylated. The tyrosine kinase function of DINR phosphorylates Chico on these domains. Phosphorylated Chico binds to SH2 domain-containing proteins such as PI3K (Phosphoinositide 3-Kinase).
Where:
  Phospho-Chico:Activated DINR complex = complex of Phospho CHICO, Activated DINR:DILP complex
  Phospho CHICO: with O4'-phospho-L-tyrosine
PMID: 10801879, 10455177
Followed by: step 5

(5) Phospho-Chico: Activated DINR binds p60:Dp110
Equation: Phospho-Chico:Activated DINR complex [plasma membrane] + p60:Dp110 complex [cytosol] → p60:Dp110:Phospho-Chico:Activated DINR complex [plasma membrane]
The Phospho-Chico: Activated DINR in the plasma membrane binds to cytosolic p60:p110. The p60 subunit of the latter complex mediates this interaction; the p110 subunit is the Drosophila PI3K. This complex is an active protein kinase whose direct and indirect targets include PIP2, annotated here.
Where:
  p60:Dp110 complex = complex of PI3K92E, PI3K21B
  p60:Dp110:Phospho-Chico:Activated DINR complex = complex of Phospho-Chico:Activated DINR complex, p60:Dp110 complex
PMID: 10801879, 9169420
Followed by: step 6

(6) Phosphorylation of PIP2 to PIP3 by Dp110
Equation: PIP2 [plasma membrane] + ATP [cytosol] → PIP3 [plasma membrane] + ADP [cytosol]
Catalyst: p60:Dp110:Phospho-Chico:Activated DINR complex [plasma membrane], 1-phosphatidylinositol-4,5-bisphosphate 3-kinase activity (EC 2.7.1.153)
PI3Ks are implicated in cell growth, number and size. Dp110, the Drosophila PI3K, phosphorylates PIP2 -> PIP3 (both intracellular messengers) to continue the signaling mechanism. Overexpression of Dp110 results in enlarged cell size and number suggesting a role for Dp110 in growth and size control.
Where:
  PIP2 = 1-phosphatidyl-1D-myo-inositol 4,5-bisphosphate(5-)
  PIP3 = 1-phosphatidyl-1D-myo-inositol 3,4,5-trisphosphate(7-)
PMID: 8978685
Followed by: step 7, step 8

(7) PIP3 dephosphorylated to PIP2 by DPTEN
Equation: PIP3 [plasma membrane] → PIP2 [plasma membrane] + Pi [cytosol]
Catalyst: DPTEN [cytosol], phosphatidylinositol-3,4,5-trisphosphate 3-phosphatase activity (EC 3.1.3.67)
DPTEN (a phosphoinositide phosphatase) catalyses the reversal of PIP3 to PIP2. This mechanism, together with Dp110 activity, regulates the levels of PIP3 which is the second messenger for controlling organism size.
PMID: 12163412
Followed by: step 6

(8) Increased PIP3 levels recruit DAkt1 to the membrane
Equation: AKT1 [cytosol] + PIP3 [plasma membrane] → DAkt1:PIP3 complex [plasma membrane]
DAkt (a protein kinase B) is recruited to the plasma membrane due to the interaction between its PH (pleckstrin homology) domain and PIP3. In Drosophila, DAkt appears to be the only target activated by increased PIP3 levels.
Where:
  DAkt1:PIP3 complex = complex of PIP3, AKT1
PMID: 11872800
Followed by: step 9

(9) Activation of DAkt1 by DPDK1
Equation: 2 ATP [cytosol] + DAkt1:PIP3 complex [plasma membrane] → Activated DAkt1 [cytosol] + PIP3 [plasma membrane] + 2 ADP [cytosol]
Catalyst: PK61C (Pdk1) [cytosol], 3-phosphoinositide-dependent protein kinase activity (EC 2.7.11.1)
DPDK1 (a phosphoinositide-dependant protein kinase) controls cellular and organism growth through two effector pathways by activating DAkt and DS6K (S6 kinase). Phosphorylation of the residues Thr308 and Ser473 by DPDK1 (and another downstream kinase?) relieves intermolecular inhibition, allowing the activated DAkt to dissociate from PIP3 and modify its target, DFOXO.
Where:
  Activated DAkt1: with O-phospho-L-threonine at 308, O-phospho-L-serine at 473
PMID: 9368760, 11752451
Followed by: step 10
Leads on, in another pathway, to: Activated DAkt1 phosphorylates TSC2 which inhibits the TSC1/2 complex (in TOR signaling pathway)

(10) DAkt1-mediated phosphorylation inactivates DFOXO
Equation: 3 ATP + FOXO → 3 ADP + Phosphorylated DFOXO
Takes place in: cytosol
Catalyst: Activated DAkt1, protein serine/threonine kinase activity (EC 2.7.11.-)
DFOXO belongs to the FOXO subfamily of forkhead transcription factors. The FOXO factors regulate genes involved in cell cycle control, cell death and stress responses. Phosphorylation of DFOXO by DAkt1 on three residues (Thr44, Ser190 and Ser259) leads to its cytoplasmic retention and inactivation, inhibiting expression of DFOXO-regulated genes. These include D4EBP, DInR and Chico.
Where:
  Phosphorylated DFOXO: with O-phospho-L-threonine at 44, O-phospho-L-serine at 190, O-phospho-L-serine at 259
PMID: 12893776

Members (15): Akt, Ilp1, Ilp2, Ilp3, Ilp4, Ilp5, Ilp6, Ilp7, InR, Pdk1, Pi3K21B, Pi3K92E, Pten, chico, foxo